# transcriptional repressor CTCF
KEGG ortholog K23195
Symbol: CTCF, CTCFL

Diseases:
- Autosomal dominant intellectual developmental disorder (H00773)

Functional classification:
- KEGG Orthology (KO) > Brite Hierarchies > Protein families: genetic information processing > Transcription factors
- KEGG Orthology (KO) > Brite Hierarchies > Protein families: genetic information processing > Chromosome and associated proteins
- Transcription factors > Eukaryotic type > Zinc finger > Cys2His2 others
- Chromosome and associated proteins > Eukaryotic type > Chromatin remodeling factors > Other chromatin remodeling factors

Genes in model organisms:
- Homo sapiens (human): CTCF, CTCFL
- Mus musculus (house mouse): Ctcf, Ctcfl
- Drosophila melanogaster (fruit fly): CTCF
- Rattus norvegicus (rat): Ctcfl1, Ctcf
- Danio rerio (zebrafish): ctcf

Cross-references:
- GO: 0043035

References:
- Filippova GN et al. An exceptionally conserved transcriptional repressor, CTCF, employs different combinations of zinc fingers to bind diverged promoter sequences of avian and mammalian c-myc oncogenes. Mol Cell Biol 16:2802-13 (1996) PMID:8649389
- Loukinov DI et al. BORIS, a novel male germ-line-specific protein associated with epigenetic reprogramming events, shares the same 11-zinc-finger domain with CTCF, the insulator protein involved in reading imprinting marks in the soma. Proc Natl Acad Sci U S A 99:6806-11 (2002) doi:10.1073/pnas.092123699
